Protizinic acid (JAN/INN)
KEGG drug D01185

## Properties
Formula: C17H17NO3S
Exact mass: 315.0929
Mol weight: 315.39

## Efficacy
Analgesic, Anti-inflammatory

## Class
Anti-inflammatory
DG01504  Nonsteroidal anti-inflammatory drug (NSAID)
DG01908  Anti-inflammatory drug, propionic acid derivative

## Classification
Drug groups > Anti-inflammatory > DG01504  Nonsteroidal anti-inflammatory drug (NSAID) > DG01908  Anti-inflammatory drug, propionic acid derivative

## Cross-references
CAS: 13799-03-6
PubChem: 7848248
LigandBox: D01185
NIKKAJI: J3.126G
